Reaction: glycine (MNXM29) + L-cysteine (MNXM738068) = Gly-Cys (MNXM737701) + H2O (WATER)
Not balanced or not checked.
Compounds:
- glycine (MNXM29; chebi:57305), C2H5NO2, charge 0, SMILES [NH3+]CC(=O)[O-]
- L-cysteine (MNXM738068; chebi:35235), C3H7NO2S, charge 0, SMILES [NH3+][C@@H](CS)C(=O)[O-]
- Gly-Cys (MNXM737701; seedM:cpd15603)
- H2O (WATER; mnx:WATER), H2O, charge 0, SMILES [H]O[H]

The same reaction in each source database:
- ModelSEED: H2O + Gly-Cys = Glycine + L-Cysteine

Names: Gly-Cys aminopeptidase; membrane alanyl aminopeptidase
EC numbers: 3.4.11.2 (membrane alanyl aminopeptidase)
Source identifiers: ModelSEED rxn12844
MetaNetX MNXR137157
